Complex: Dermcidin antimicrobial peptide complex
Organism: Homo sapiens
Complex Portal accession: CPX-6085
Assembly: Homohexamer

Negatively charged antimicrobial peptide that is constitutively produced in sweat glands as a precursor protein, processed and secreted into human sweat. The peptide forms a high-conductance transmembrane channel which inserts into bacterial membranes, disrupting the bacterial transmembrane potential that is essential for cell survival.

Properties: The channel is formed by a hexameric bundle created by trimerization of antiparallel peptide dimers into elongated alpha-helices with an overall dimensions of approximately 8 × 4nm. The dimers are primarily stabilized by Zn2+ ions that intercalate between the two helices.

Gene Ontology: zinc ion binding (GO:0008270); pore complex (GO:0046930); antibacterial humoral response (GO:0019731)

Components:
DCD processed chain (Dermcidin, UniProt P81605-PRO_0000021084), 6 copies

PDB structures: 2YMK
Evidence: physical interaction evidence used in manual assertion (ECO:0000353); intact:EBI-25777312
References: PMID 23426625, PMID 11694882